Relations of Homo sapiens RARG in Comparative Toxicogenomics Database, through Pathway Commons
Pathway Commons computed the links between genes from records about chemicals. Many just mean that two genes share a chemical or a treatment in the cited papers.

RARG controls expression of SLC10A1; VEGFA [PMID 17170094].
RARG has its expression controlled by IFNG [PMID 16007204]; TGFB1 [PMID 30165855].
RARG has its state changed by ALDH1A1 [PMID 1318502, 9144408, 12504905, 15615532, 16417947, 16740727 and 8 more]; ALDH1A2 [PMID 1318502, 9144408, 10862743, 12504905, 12547725, 15615532 and 16 more]; ALDH1A3 [PMID 1318502, 9144408, 12504905, 15615532, 16207763, 16417947 and 13 more]; CYP1A1 [PMID 10874126, 30639747]; CYP26A1 [PMID 1318502, 9144408, 12091498, 12504905, 15615532, 16417947 and 11 more]; CYP26B1 [PMID 1318502, 9144408, 12504905, 15615532, 16417947, 16740727 and 8 more]; CYP2C8 [PMID 10874126, 30639747]; CYP2C9 [PMID 10874126, 30639747]; CYP3A4 [PMID 10874126, 30639747]; HCAR2 [PMID 1318502, 9144408, 12504905, 15615532, 16386710, 16417947 and 8 more]; HCAR3 [PMID 1318502, 9144408, 12504905, 15615532, 16386710, 16417947 and 8 more]; HMOX1 [PMID 1318502, 9144408, 12504905, 15615532, 16417947, 16740727 and 8 more]; PPARG [PMID 1318502, 9144408, 12504905, 15615532, 16417947, 16740727 and 7 more]; PTGDS [PMID 1318502, 9144408, 12504905, 15615532, 16386710, 16417947 and 8 more]; PTGS1 [PMID 1318502, 9144408, 12504905, 15615532, 16386710, 16417947 and 8 more]; RDH10 [PMID 1318502, 9144408, 12504905, 15615532, 16417947, 16740727 and 8 more]; SDR16C5 [PMID 1318502, 9144408, 12504905, 15615532, 16417947, 16740727 and 8 more].
RARG is affected by 17beta-estradiol [PMID 30165855, 31614463]; 2,3,7,8-tetrachlorodibenzodioxine [PMID 15075337, 23152189, 33387578]; 2-naphthylamine [PMID 18247414]; 4-hydroxyphenyl retinamide [PMID 15375546]; 5-aza-2'-deoxycytidine [PMID 17908484, 19524134]; 8-Br-cAMP [PMID 22079614]; 9-cis-retinoic acid [PMID 15375546, 19812349, 30639747, 36805303]; CD437; Nicotine [PMID 18247414]; Ro 41-5253 [PMID 25550158]; S-(1,2-dichlorovinyl)-L-cysteine [PMID 35811015]; acrolein [PMID 32845096]; acrylamide [PMID 32763439]; aflatoxin B1 [PMID 27153756]; aldrin [PMID 15589975]; all-trans-4-hydroxyretinoic acid [PMID 25492813]; all-trans-4-oxoretinoic acid [PMID 25492813, 30639747]; all-trans-retinoic acid [PMID 10866818, 11237167, 12223961, 15375546, 16007204, 16158052 and 17 more]; aristolochic acid A [PMID 33212167]; arotinoid acid [PMID 30639747]; benzo[a]pyrene [PMID 18247414, 32234424]; bisphenol A [PMID 25047013, 25181051, 29275510, 30951980, 32156529]; cadmium atom [PMID 35301059]; cisplatin [PMID 27392435]; dieldrin [PMID 15589975, 30639747].
RARG is affected by doxorubicin [PMID 29803840]; endosulfan [PMID 15589975]; endrin [PMID 15589975, 30639747]; enilconazole [PMID 20143881]; ethanol [PMID 28986285]; ezetimibe [PMID 16177187]; glycidyl methacrylate [PMID 36641056]; lipopolysaccharide [PMID 35811015]; mifepristone [PMID 17584828]; ozone [PMID 32845096]; paracetamol [PMID 26690555, 33387578]; potassium chromate [PMID 22714537]; quinomethionate [PMID 15387888]; quinoxaline derivative; sodium arsenite [PMID 12377979, 32201329]; sunitinib [PMID 31533062]; tazarotene; tazarotenic acid; thiazoles; toluene [PMID 26717081]; tributylstannane [PMID 30639747]; trichostatin A [PMID 16740727]; triphenyl phosphate [PMID 25725299].
RARG is in a complex with CD1D; FOLR2; MAPT; RXRA.